# (4-{4-[2-(gamma-L-glutamylamino)ethyl]phenoxymethyl}furan-2-yl)methanamine synthase
KEGG reaction R11040

## Equation
[5-(Aminomethyl)furan-3-yl]methyl diphosphate + gamma-Glutamyltyramine <=> (4-{4-[2-(gamma-L-Glutamylamino)ethyl]phenoxymethyl}furan-2-yl)methanamine + Diphosphate

## Compounds
* Diphosphate (C00013, H4P2O7)
* gamma-Glutamyltyramine (C20926, C13H18N2O4)
* [5-(Aminomethyl)furan-3-yl]methyl diphosphate (C21069, C6H11NO8P2)
* (4-{4-[2-(gamma-L-Glutamylamino)ethyl]phenoxymethyl}furan-2-yl)methanamine (C21070, C19H25N3O5)

## Substrate-product pairs
* gamma-Glutamyltyramine / (4-{4-[2-(gamma-L-Glutamylamino)ethyl]phenoxymethyl}furan-2-yl)methanamine (RC01372)
* [5-(Aminomethyl)furan-3-yl]methyl diphosphate / (4-{4-[2-(gamma-L-Glutamylamino)ethyl]phenoxymethyl}furan-2-yl)methanamine (RC03335)

## Pathways
* Methane metabolism (map00680)
* Metabolic pathways (map01100)
* Biosynthesis of cofactors (map01240)

## Modules
* Methanofuran biosynthesis (M00935)

## Enzymes
* (4-{4-[2-(gamma-L-glutamylamino)ethyl]phenoxymethyl}furan-2-yl)methanamine synthase (EC 2.5.1.131)

## Orthologs
* (4-(4-[2-(gamma-L-glutamylamino)ethyl]phenoxymethyl)furan-2-yl)methanamine synthase (mfnF, K07072)

## Cross-references
* RHEA: 47843

## References
* Wang Y et al. Identification of the Final Two Genes Functioning in Methanofuran Biosynthesis in Methanocaldococcus jannaschii. J Bacteriol 197:2850-8 (2015) PMID:26100040
